TFPT (Homo sapiens): relations recorded in PhosphoSitePlus

TFPT has its phosphorylation controlled by CDK1 [PMID 12841360, 15302935, 18220336, 18234856, 18669648, 19276368 and 32 more].